MNXR147205: N(4)-(beta-N-acetylglucosaminyl)-L-asparaginase

Reaction: L-asparagine (MNXM1107821) + aldehydo-N-acetyl-D-glucosamine (MNXM728393) = N(4)-(beta-N-acetyl-D-glucosaminyl)-L-asparagine (MNXM2256) + H2O (WATER)
Mass and charge balanced.
EC numbers: 3.5.1.26 (N(4)-(beta-N-acetylglucosaminyl)-L-asparaginase)

The same reaction in each source database:
- SABIO-RK 1483: H2O + N4-(Acetyl-beta-D-glucosaminyl)asparagine = L-Asparagine + N-Acetyl-D-glucosamine
